MNXR109345: Salicin 6-phosphate glucohydrolase

Reaction: beta-D-glucose 6-phosphate + salicyl alcohol = salicin-6-phosphate + H2O
Mass and charge balanced.
Compounds:
- beta-D-glucose 6-phosphate (MNXM1105856; chebi:58247), C6H11O9P, charge -2, SMILES O=P([O-])([O-])OC[C@H]1O[C@@H](O)[C@H](O)[C@@H](O)[C@@H]1O
- salicyl alcohol (MNXM1855; chebi:16464), C7H8O2, charge 0, SMILES OCC1=C(O)C=CC=C1
- salicin-6-phosphate (MNXM3356; chebi:64794), C13H17O10P, charge -2, SMILES O=P([O-])([O-])OC[C@H]1O[C@@H](OC2=C(CO)C=CC=C2)[C@H](O)[C@@H](O)[C@@H]1O
- H2O (WATER; mnx:WATER), H2O, charge 0, SMILES [H]O[H]
EC numbers: 3.2.1.86 (6-phospho-beta-glucosidase); 3.2.1.M25

The same reaction in each source database:
- BiGG 6PHBG2 (Salicin 6-phosphate glucohydrolase): Beta D glucose 6 phosphate C6H11O9P + 2-(Hydroxymethyl)phenol = H2O H2O + Salicin 6-phosphate
- KEGG R05134 (salicin 6-phosphate glucohydrolase): Salicin 6-phosphate + H2O <=> Salicyl alcohol + beta-D-Glucose 6-phosphate
- MetaCyc RXN0-5297: salicin 6-phosphate + H2O => beta-D-glucose 6-phosphate + salicyl alcohol
- Rhea 33127: salicin-6-phosphate + H2O = salicyl alcohol + beta-D-glucose 6-phosphate
- SABIO-RK 9072: H2O + Salicin 6-phosphate = beta-D-Glucose 6-phosphate + Salicyl alcohol
- ModelSEED rxn03482 (Salicin 6-phosphate glucohydrolase; R05134): H2O + Salicin-6P = beta-D-Glucose 6-phosphate + Saligenin
- VMH 6PHBG2: Water + Salicin 6-phosphate => 2-(Hydroxymethyl)phenol + beta-D-glucose 6-phosphate
